Organism: Homo sapiens

Steps (the source gives no order):

1. ZIP8 mediates zinc influx into cells
Equation: Zn2+ [extracellular region] + 2 HCO3- [extracellular region] => 2 HCO3- [cytosol] + Zn2+ [cytosol]
Enzyme or catalyst: SLC39A8-like proteins [plasma membrane], zinc ion transmembrane transporter activity
The human gene SLC39A8 encodes the zinc transporter ZIP8 (BIGM103, BCG-induced integral membrane protein in monocyte clone 103 protein). SLC39A8 achieves electroneutrality by cotransporting two bicarbonate anions (He et al., 2006). It is highly expressed in the pancreas and localized to the plasma membrane where it mediates the influx of zinc into the cell (Besecker B et al, 2008). The highly homologous mouse ZIP8 have been shown to play important roles in regulating zinc homeostasis and determining sensitivity to cadmium toxicity in mouse testicular endothelium and kidney tissue. It is expected the human transporter plays a similar role (He L et al, 2009). ZIP8 belongs to the LZT subfamily of ZIP transporters.
Where:
  HCO3- = hydrogencarbonate
  SLC39A8-like proteins = any of SLC39A8, SLC39A14
References, PMID: 19265717, 16638970, 18390834
Leads on, in another pathway, to: NRAMP1 transports divalent metal ions across phagosomal membranes of macrophages; SLC30A8 transports Zn2+ from cytosol to secretory granule; ZnT3 transports zinc into synaptic vesicles; ZnT8 transports zinc into the Golgi apparatus; ZnT5 transports zinc into the golgi apparatus; ZnT5 transports zinc into secretory granules in pancreatic beta cells; ZnT2 facilitates zinc vesicular sequestration

2. hZIP10 mediates zinc influx into cells
Equation: Zn2+ [extracellular region] => Zn2+ [cytosol]
Enzyme or catalyst: SLC39A10 [plasma membrane], zinc ion transmembrane transporter activity
The human gene SLC39A10 encodes the zinc transporter hZIP10. It is thought to be involved in the invasive behaviour of breast cancer cells where depletion of hZIP10 and intracellular zinc levels inhibit the migratory effects these cells (Kagara N et al, 2007). Functional characterization of this transporter was elucidated in the rat orthologue rZip10.
References, PMID: 17359283, 16804107
Leads on, in another pathway, to: NRAMP1 transports divalent metal ions across phagosomal membranes of macrophages; SLC30A8 transports Zn2+ from cytosol to secretory granule; ZnT3 transports zinc into synaptic vesicles; ZnT8 transports zinc into the Golgi apparatus; ZnT5 transports zinc into the golgi apparatus; ZnT5 transports zinc into secretory granules in pancreatic beta cells; ZnT2 facilitates zinc vesicular sequestration

3. hZIP5 mediates zinc uptake by cells
Equation: Zn2+ [extracellular region] => Zn2+ [cytosol]
Enzyme or catalyst: SLC39A5 [plasma membrane], zinc ion transmembrane transporter activity
The human gene SLC39A5 encodes the zinc transporter hZIP5 (Wang F et al, 2004). Highest expressions are seen in liver, kidney, pancreas and throughout the small intestine and colon with little expression detected in other tissues. hZIP5 is localized to the basolateral membrane of cells in these tissues. The functionality of ZIP5 as a zinc transporter was determined using mouse protein (mZIP5) (Wang F et al, 2004).
References, PMID: 15322118
Leads on, in another pathway, to: NRAMP1 transports divalent metal ions across phagosomal membranes of macrophages; SLC30A8 transports Zn2+ from cytosol to secretory granule; ZnT3 transports zinc into synaptic vesicles; ZnT8 transports zinc into the Golgi apparatus; ZnT5 transports zinc into the golgi apparatus; ZnT5 transports zinc into secretory granules in pancreatic beta cells; ZnT2 facilitates zinc vesicular sequestration

4. SLC39A1-4 transports Zn2+ from extracellular region to cytosol
Equation: Zn2+ [extracellular region] => Zn2+ [cytosol]
Enzyme or catalyst: hZIP1-4 [plasma membrane], zinc ion transmembrane transporter activity
The human gene SLC39A1 encodes the human zinc transporter hZIP1. It is ubiquitously expressed (Lioumi M et al, 1999) and mediates the influx of zinc into cells (Gaither LA and Eide DJ, 2001).
The human gene SLC39A2 encodes the zinc transporter hZIP2. It is expressed exclusively in prostate and uterine epithelial cells and mediates zinc transport into cells (Gaither LA and Eide DJ, 2000).
Normal prostate cells have the ability to accumulate high levels of zinc. In prostate cancer, hZIP1-3 transporters are down-regulated and the cells lose the ability to accumulate zinc. Zinc plays a role as a tumour-suppressing agent thus prostate cells can become cancerous. Silencing of the genes that express hZIP1-3 transporters is a required event for malignancy (Costello LC et al, 1999; Desouki MM et al, 2007).
The human gene SLC39A4 encodes the zinc transporter hZIP4 (Kury S et al, 2002). The role of zinc in tumour progression is complicated and, subsequently, so are the role of ZIP transporters. For example, ZIP4 can actually enhance cancer progression (Li M et al, 2007; Li M et al, 2009). Defects in SLC39A4 result in the inherited condition acrodermatitis enteropathica (AE) results from defective absorption of dietary zinc from the duodenum and jejunum. Clinical features include growth retardation, immune system dysfunction, severe dermatitis and mental disorders (Wang K et al, 2002).
Where:
  hZIP1-4 = any of SLC39A1, SLC39A2, SLC39A3, SLC39A4
References, PMID: 11301334, 10681536, 12032886, 10364181, 19755388, 18003899, 10610721, 12068297, 17550612
Leads on, in another pathway, to: NRAMP1 transports divalent metal ions across phagosomal membranes of macrophages; SLC30A8 transports Zn2+ from cytosol to secretory granule; ZnT3 transports zinc into synaptic vesicles; ZnT8 transports zinc into the Golgi apparatus; ZnT5 transports zinc into the golgi apparatus; ZnT5 transports zinc into secretory granules in pancreatic beta cells; ZnT2 facilitates zinc vesicular sequestration

5. ZIP6 and ZIP14 mediate zinc influx into cells
Equation: Zn2+ [extracellular region] => Zn2+ [cytosol]
Enzyme or catalyst: ZIP6/ZIP14 [plasma membrane], zinc ion transmembrane transporter activity
The human gene SLC39A6 encodes the zinc transporter ZIP6 (LIV-1). The gene is oestrogen-regulated and has been implicated in metastatic breast cancer. ZIP6 mediates the transport of zinc into cells, is localized to the plasma membrane and is expressed mainly in hormonal tissues such as breast, prostate and brain (Taylor KM et al, 2003).
The human gene SLC39A14 encodes the zinc transporter ZIP14. This protein is ubiquitously expressed with higher expression seen in heart, liver and pancreas. ZIP14 is localized to the plasma membrane and mediates zinc influx into cells (Taylor KM et al, 2005).
Where:
  ZIP6/ZIP14 = any of SLC39A14, SLC39A6
References, PMID: 12839489, 15642354
Leads on, in another pathway, to: NRAMP1 transports divalent metal ions across phagosomal membranes of macrophages; SLC30A8 transports Zn2+ from cytosol to secretory granule; ZnT3 transports zinc into synaptic vesicles; ZnT8 transports zinc into the Golgi apparatus; ZnT5 transports zinc into the golgi apparatus; ZnT5 transports zinc into secretory granules in pancreatic beta cells; ZnT2 facilitates zinc vesicular sequestration

6. ZIP7 mediates zinc efflux from the endoplasmic reticulum
Equation: Zn2+ [endoplasmic reticulum lumen] => Zn2+ [cytosol]
Enzyme or catalyst: SLC39A7 [endoplasmic reticulum membrane], zinc ion transmembrane transporter activity
The human gene SLC39A7 encodes the zinc transporter ZIP7 (HKE4, Histidine-rich membrane protein Ke4). It is expressed in many tissues but especially in liver, kidney and the hormonal tissues apart from brain. Unlike the other members of the LZT subfamily, ZIP7 is localized to intracellular membranes of the ER rather than the plasma membrane and mediates zinc efflux into the cytoplasm (Taylor KM et al, 2004).
References, PMID: 14525538
Leads on, in another pathway, to: NRAMP1 transports divalent metal ions across phagosomal membranes of macrophages; SLC30A8 transports Zn2+ from cytosol to secretory granule; ZnT3 transports zinc into synaptic vesicles; ZnT8 transports zinc into the Golgi apparatus; ZnT5 transports zinc into the golgi apparatus; ZnT5 transports zinc into secretory granules in pancreatic beta cells; ZnT1 mediates the efflux of zinc from the cell; ZnT2 facilitates zinc vesicular sequestration

Participating genes (10): SLC39A1, SLC39A10, SLC39A14, SLC39A2, SLC39A3, SLC39A4, SLC39A5, SLC39A6, SLC39A7, SLC39A8

Name of the pathway: Zinc influx into cells by the SLC39 gene family
Reactome R-HSA-442380; GO: zinc ion transmembrane transport (GO:0071577)

Part of: Zinc transporters

The SLC39 gene family encode zinc transporters belonging to the ZIP (Zrt-, Irt-like proteins) family of metal ion transporters. All ZIPs transport metal ions into the cytoplasm of cells, be it across cellular membranes or from intracellular compartments. To date, there are 14 human SLC39 genes that encode the zinc transporters hZIP1-14. There are 9 members which belong to a subfamily of the ZIPs called the LZTs (LIV-1 subfamily of ZIP zinc transporters) (Taylor KM and Nicholson RI, 2003). Of these 14 proteins, four (hZIP9, 11, 12 and 13) have no function determined yet (Eide DJ, 2004).
References, PMID: 12659941, 12748861